Organism: Pyrococcus furiosus (strain ATCC 43587 / DSM 3638 / JCM 8422 / Vc1)

Member: tRNA-guanine(15) transglycosylase, gene tgtA (PF1046), UniProt Q8TH08, EC 2.4.2.48
  guanosine(15) in tRNA + 7-cyano-7-carbaguanine = 7-cyano-7-carbaguanosine(15) in tRNA + guanine [RHEA:43164] PMID:16407303
  Cofactors: Zn(2+)
  Evidence for the pathway: by sequence model

Pathway: archaeosine-tRNA biosynthesis (trna modification) in Pyrococcus furiosus (strain ATCC 43587 / DSM 3638 / JCM 8422 / Vc1).
